NMDA glutamate receptor activity co-activated by D-serine and involving GRIN1 and GRIN2A (Human)
GO-CAM causal activity model. Organism: Homo sapiens.
Gene products: GRIN1, GRIN2A

Steps, upstream to downstream:
1. NMDA glutamate receptor activity, enabled by GRIN1 [GO_REF:0000024]
   occurs in: postsynaptic membrane (part of neuron) [GO_REF:0000024]
   part of: monoatomic cation transmembrane transport (part of regulation of synaptic plasticity) [PMID 26875626, PMID 38538865]
   small-molecule activator (+): D-serine
   directly positively regulates (+) step 3 (NMDA selective glutamate receptor complex NMDA glutamate receptor activity) [PMID 26875626]
2. NMDA glutamate receptor activity, enabled by GRIN2A [GO_REF:0000024]
   occurs in: postsynaptic membrane (part of neuron) [GO_REF:0000024]
   part of: monoatomic cation transmembrane transport (part of regulation of synaptic plasticity) [PMID 26875626, PMID 38538865]
   small-molecule activator (+): L-glutamate(1-)
   directly positively regulates (+) step 3 (NMDA selective glutamate receptor complex NMDA glutamate receptor activity) [PMID 26875626]
3. NMDA glutamate receptor activity, enabled by NMDA selective glutamate receptor complex (made of GRIN1, GRIN2A) [PMID 26875626]
   sodium(1+) + calcium(2+) => sodium(1+) + calcium(2+) [PMID 26875626, PMID 38538865]
   occurs in: postsynaptic membrane (part of neuron) [GO_REF:0000024]
   part of: monoatomic cation transmembrane transport (part of regulation of synaptic plasticity) [PMID 26875626, PMID 38538865]